A biosynthetic gene cluster
Organism: Aspergillus fumigatus (NCBI taxon 746128)
Biosynthetic class: other ('Alkaloid')
Locus: MT424562.1, positions 1-23000
Annotation: completeness unknown, quality questionable, entry retired (Missing gene annotations).

References: PMID 32640519, doi:10.3390/md18070352

This cluster makes fumigaclavine (MIBiG BGC0002599).

Compounds
- fumigaclavine